RHEA:34547: cob(II)yrinate + L-glutamine + ATP + H2O = cob(II)yrinate c monoamide + L-glutamate + ADP + phosphate + H(+)

Participants:
- cob(II)yrinate [cob(II)yrinate(6−)]: CHEBI:58894; formula C45H52CoN4O14, charge -6; SMILES C/C1=C2/N([Co+])[C@H]([C@H](CC(=O)[O-])[C@@]2(C)CCC(=O)[O-])[C@]2(C)N=C(/C(C)=C3\N=C(/C=C4\N=C1[C@@H](CCC(=O)[O-])C4(C)C)[C@@H](CCC(=O)[O-])[C@]3(C)CC(=O)[O-])[C@@H](CCC(=O)[O-])[C@]2(C)CC(=O)[O-]
- L-glutamine [L-glutamine zwitterion]: CHEBI:58359; formula C5H10N2O3, charge 0; SMILES NC(=O)CC[C@H]([NH3+])C(=O)[O-]
- ATP [ATP(4−)]: CHEBI:30616; formula C10H12N5O13P3, charge -4; SMILES Nc1ncnc2c1ncn2[C@@H]1O[C@H](COP(=O)([O-])OP(=O)([O-])OP(=O)([O-])[O-])[C@@H](O)[C@H]1O
- H2O [water]: CHEBI:15377; formula H2O, charge 0; SMILES O
- cob(II)yrinate c monoamide [cob(II)yrinate c monoamide(5−)]: CHEBI:70793; formula C45H54CoN5O13, charge -5; SMILES CC1=C2N3[C@H]([C@H](CC(=O)[O-])[C@@]2(C)CCC(=O)[O-])[C@]2(C)[N+]4=C(C(C)=C5[N+]6=C(C=C7[N+](=C1[C@@H](CCC(=O)[O-])C7(C)C)[Co-2]364)[C@@H](CCC(=O)[O-])[C@]5(C)CC(N)=O)[C@@H](CCC(=O)[O-])[C@]2(C)CC(=O)[O-]
- L-glutamate [L-glutamate(1−)]: CHEBI:29985; formula C5H8NO4, charge -1; SMILES [NH3+][C@@H](CCC(=O)[O-])C(=O)[O-]
- ADP [ADP(3−)]: CHEBI:456216; formula C10H12N5O10P2, charge -3; SMILES Nc1ncnc2c1ncn2[C@@H]1O[C@H](COP(=O)([O-])OP(=O)([O-])[O-])[C@@H](O)[C@H]1O
- phosphate [hydrogenphosphate]: CHEBI:43474; formula HO4P, charge -2; SMILES O=P([O-])([O-])O
- H(+) [hydron]: CHEBI:15378; formula H, charge 1; SMILES [H+]
Reaction SMILES (left to right): [H][C@@]12[C@H](CC(=O)[O-])[C@@](C)(CCC(=O)[O-])/C(=C(\C)C3=N/C(=C\C4=N/C(=C(C)\C5=N\[C@]1(C)[C@@](C)(CC(=O)[O-])[C@@H]5CCC(=O)[O-])[C@@](C)(CC(=O)[O-])[C@@H]4CCC(=O)[O-])C(C)(C)[C@@H]3CCC(=O)[O-])N2[Co+].NC(=O)CC[C@H]([NH3+])C(=O)[O-].NC1=NC=NC2=C1N=CN2[C@@H]1O[C@H](COP(=O)([O-])OP(=O)([O-])OP(=O)([O-])[O-])[C@@H](O)[C@H]1O.[H]O[H]>>[H][C@@]12[C@H](CC(=O)[O-])[C@@](C)(CCC(=O)[O-])/C3=C(\C)C4=[N+]5/C(=C\C6=[N+]7/C(=C(C)\C8=[N+](\[C@]1(C)[C@@](C)(CC(=O)[O-])[C@@H]8CCC(=O)[O-])[Co-2]57N32)[C@@](C)(CC(N)=O)[C@@H]6CCC(=O)[O-])C(C)(C)[C@@H]4CCC(=O)[O-].[NH3+][C@@H](CCC(=O)[O-])C(=O)[O-].NC1=NC=NC2=C1N=CN2[C@@H]1O[C@H](COP(=O)([O-])OP(=O)([O-])[O-])[C@@H](O)[C@H]1O.O=P([O-])([O-])O.[H+]
Status: approved, chemically balanced.
Cross-references: MetaCyc RXN-14256; KEGG R09598
Comment: RHEA:34547 part of RHEA:26289

Literature: PMID:15311923
